Ortholog: D-xylose 1-dehydrogenase (NADP+, D-xylono-1,4-lactone-forming)
KEGG ortholog K24442
Symbol: xacA
EC: 1.1.1.424

## Reactions catalysed
  D-Xylose + NADP+ <=> D-Xylono-1,4-lactone + NADPH + H+ (R12643)

## Pathways
  Pentose and glucuronate interconversions (map00040)
  Metabolic pathways (map01100)

## Functional classification
  Enzymes > 1. Oxidoreductases > 1.1  Acting on the CH-OH group of donors > 1.1.1  With NAD+ or NADP+ as acceptor > 1.1.1.424  D-xylose 1-dehydrogenase (NADP+, D-xylono-1,4-lactone-forming)

## Cross-references
  COG: COG0673

## References
  Johnsen U and Schonheit P. Novel xylose dehydrogenase in the halophilic archaeon Haloarcula marismortui. J Bacteriol 186:6198-207 (2004) doi:10.1128/JB.186.18.6198-6207.2004
  Sutter JM et al. Characterization of a pentonolactonase involved in D-xylose and L-arabinose catabolism in the haloarchaeon Haloferax volcanii. FEMS Microbiol Lett 364:3898818 (2017) doi:10.1093/femsle/fnx140
